Organism: Homo sapiens

## Subunits
Nucleoporin GLE1 (GLE1, UniProt Q53GS7). Required for the export of mRNAs containing poly(A) tails from the nucleus into the cytoplasm. May be involved in the terminal step of the mRNA transport through the nuclear pore complex (NPC).
Nuclear pore complex protein Nup155 (NUP155, UniProt O75694). Essential component of nuclear pore complex. Could be essessential for embryogenesis. Nucleoporins may be involved both in binding and translocating proteins during nucleocytoplasmic transport.
Nucleoporin-like protein 2 (NUPL2, UniProt O15504). Required for the export of mRNAs containing poly(A) tails from the nucleus into the cytoplasm. In case of infection by HIV-1, it may participate in the docking of viral Vpr at the nuclear envelope.

Enzyme or complex: GLE1-NUPL2-NUP155 complex